Organism: Homo sapiens
Assembly: Heterohexamer

Components:
1. RBX1 (E3 ubiquitin-protein ligase RBX1, UniProt P62877), 2 copies
2. CUL3 (Cullin-3, UniProt Q13618), 2 copies
3. KLHL1 (Kelch-like protein 1, UniProt Q9NR64), 2 copies

EC: 2.3.2.32
Reactome: R-HSA-976101
Evidence: biological system reconstruction evidence based on inference from background scientific knowledge used in manual assertion (ECO:0005547)
References: PMID 24959344, PMID 35580799, PMID 29249570

Complex: CRL3 E3 ubiquitin ligase complex, KLHL1 variant
Complex Portal accession: CPX-8007
Also called: CRL3-KLHL1 complex; BCR E3 ubiquitin ligase complex, KLHL1 variant

E3 ubiquitin ligase which catalyzes the transfer of ubiquitin from an E2 enzyme to a substrate bound to a substrate receptor by promoting the formation of an isopeptide bond between the Ub carboxy-terminus and specific lysine side chains on the substrate. KLHL1 may play a role in organizing the actin cytoskeleton of brain cells.

Properties: The cullin protein (CUL3) acts as an assembly factor that provides a scaffold for assembly of a RING box-domain protein (RBX1) and a BTB (Bric-a-brac, Tramtrack, and Broad) domain-containing proteins as substrate receptor. The BTB adaptor domain dimerizes and recruits two CUL3 subunits into the CRL3 complex via an 8 amino acid N-terminal extension sequence of CUL3 which enables binding to the 3-box, a two-helix extension of the BTB domain, in a hydrophobic groove centrally located between the BTB and BACK domains of the adaptor. The BTB-containing proteins typically host a second protein-protein interaction domain, so that a single subunit functions as both adaptor and substrate-recognition module.

Gene Ontology: Cul3-RING ubiquitin ligase complex (GO:0031463); ubiquitin protein ligase activity (GO:0061630); proteasome-mediated ubiquitin-dependent protein catabolic process (GO:0043161); ubiquitin binding (GO:0043130)